BioModels MODEL1112100000: Jönsson2005_WUSCHELexpression_ShootApicalMeristem (part 15 of 29)

Publication: PMID 15961462

This is a Systems Biology Markup Language (SBML) file, generated by MathSBML 2.5.13 (4 May 2006) 13-May-2006 20:05:11.205513. SBML is a form of XML, and most XML files will not display properly in an internet browser. To view the contents of an XML file use the "Page Source" or equivalent button on you browser.

1829. Brusselator Conversion of A to B in Cell 58: Brusselator Variable A in Cell 58 [Cell 58] => Brusselator Variable B in Cell 58 [Cell 58]
   rate = A_58 * b
1830. Brusselator Conversion of A to B in Cell 59: Brusselator Variable A in Cell 59 [Cell 59] => Brusselator Variable B in Cell 59 [Cell 59]
   rate = A_59 * b
1831. Brusselator Conversion of A to B in Cell 60: Brusselator Variable A in Cell 60 [Cell 60] => Brusselator Variable B in Cell 60 [Cell 60]
   rate = A_60 * b
1832. Brusselator Conversion of A to B in Cell 61: Brusselator Variable A in Cell 61 [Cell 61] => Brusselator Variable B in Cell 61 [Cell 61]
   rate = A_61 * b
1833. Brusselator Conversion of A to B in Cell 62: Brusselator Variable A in Cell 62 [Cell 62] => Brusselator Variable B in Cell 62 [Cell 62]
   rate = A_62 * b
1834. Brusselator Conversion of A to B in Cell 63: Brusselator Variable A in Cell 63 [Cell 63] => Brusselator Variable B in Cell 63 [Cell 63]
   rate = A_63 * b
1835. Brusselator Conversion of A to B in Cell 64: Brusselator Variable A in Cell 64 [Cell 64] => Brusselator Variable B in Cell 64 [Cell 64]
   rate = A_64 * b
1836. Brusselator Conversion of A to B in Cell 65: Brusselator Variable A in Cell 65 [Cell 65] => Brusselator Variable B in Cell 65 [Cell 65]
   rate = A_65 * b
1837. Brusselator Conversion of A to B in Cell 66: Brusselator Variable A in Cell 66 [Cell 66] => Brusselator Variable B in Cell 66 [Cell 66]
   rate = A_66 * b
1838. Brusselator Conversion of A to B in Cell 67: Brusselator Variable A in Cell 67 [Cell 67] => Brusselator Variable B in Cell 67 [Cell 67]
   rate = A_67 * b
1839. Brusselator Conversion of A to B in Cell 68: Brusselator Variable A in Cell 68 [Cell 68] => Brusselator Variable B in Cell 68 [Cell 68]
   rate = A_68 * b
1840. Brusselator Conversion of A to B in Cell 69: Brusselator Variable A in Cell 69 [Cell 69] => Brusselator Variable B in Cell 69 [Cell 69]
   rate = A_69 * b
1841. Brusselator Conversion of A to B in Cell 70: Brusselator Variable A in Cell 70 [Cell 70] => Brusselator Variable B in Cell 70 [Cell 70]
   rate = A_70 * b
1842. Brusselator Conversion of A to B in Cell 71: Brusselator Variable A in Cell 71 [Cell 71] => Brusselator Variable B in Cell 71 [Cell 71]
   rate = A_71 * b
1843. Brusselator Conversion of A to B in Cell 72: Brusselator Variable A in Cell 72 [Cell 72] => Brusselator Variable B in Cell 72 [Cell 72]
   rate = A_72 * b
1844. Brusselator Conversion of A to B in Cell 73: Brusselator Variable A in Cell 73 [Cell 73] => Brusselator Variable B in Cell 73 [Cell 73]
   rate = A_73 * b
1845. Brusselator Conversion of A to B in Cell 74: Brusselator Variable A in Cell 74 [Cell 74] => Brusselator Variable B in Cell 74 [Cell 74]
   rate = A_74 * b
1846. Brusselator Conversion of A to B in Cell 75: Brusselator Variable A in Cell 75 [Cell 75] => Brusselator Variable B in Cell 75 [Cell 75]
   rate = A_75 * b
1847. Brusselator Conversion of A to B in Cell 76: Brusselator Variable A in Cell 76 [Cell 76] => Brusselator Variable B in Cell 76 [Cell 76]
   rate = A_76 * b
1848. Brusselator Conversion of A to B in Cell 77: Brusselator Variable A in Cell 77 [Cell 77] => Brusselator Variable B in Cell 77 [Cell 77]
   rate = A_77 * b
1849. Brusselator Conversion of A to B in Cell 78: Brusselator Variable A in Cell 78 [Cell 78] => Brusselator Variable B in Cell 78 [Cell 78]
   rate = A_78 * b
1850. Brusselator Conversion of A to B in Cell 79: Brusselator Variable A in Cell 79 [Cell 79] => Brusselator Variable B in Cell 79 [Cell 79]
   rate = A_79 * b
1851. Brusselator Conversion of A to B in Cell 80: Brusselator Variable A in Cell 80 [Cell 80] => Brusselator Variable B in Cell 80 [Cell 80]
   rate = A_80 * b
1852. Brusselator Conversion of A to B in Cell 81: Brusselator Variable A in Cell 81 [Cell 81] => Brusselator Variable B in Cell 81 [Cell 81]
   rate = A_81 * b
1853. Brusselator Conversion of A to B in Cell 82: Brusselator Variable A in Cell 82 [Cell 82] => Brusselator Variable B in Cell 82 [Cell 82]
   rate = A_82 * b
1854. Brusselator Conversion of A to B in Cell 83: Brusselator Variable A in Cell 83 [Cell 83] => Brusselator Variable B in Cell 83 [Cell 83]
   rate = A_83 * b
1855. Brusselator Conversion of A to B in Cell 84: Brusselator Variable A in Cell 84 [Cell 84] => Brusselator Variable B in Cell 84 [Cell 84]
   rate = A_84 * b
1856. Brusselator Conversion of A to B in Cell 85: Brusselator Variable A in Cell 85 [Cell 85] => Brusselator Variable B in Cell 85 [Cell 85]
   rate = A_85 * b
1857. Brusselator Conversion of A to B in Cell 86: Brusselator Variable A in Cell 86 [Cell 86] => Brusselator Variable B in Cell 86 [Cell 86]
   rate = A_86 * b
1858. Brusselator Conversion of A to B in Cell 87: Brusselator Variable A in Cell 87 [Cell 87] => Brusselator Variable B in Cell 87 [Cell 87]
   rate = A_87 * b
1859. Brusselator Conversion of A to B in Cell 88: Brusselator Variable A in Cell 88 [Cell 88] => Brusselator Variable B in Cell 88 [Cell 88]
   rate = A_88 * b
1860. Brusselator Conversion of A to B in Cell 89: Brusselator Variable A in Cell 89 [Cell 89] => Brusselator Variable B in Cell 89 [Cell 89]
   rate = A_89 * b
1861. Brusselator Conversion of A to B in Cell 90: Brusselator Variable A in Cell 90 [Cell 90] => Brusselator Variable B in Cell 90 [Cell 90]
   rate = A_90 * b
1862. Brusselator Conversion of A to B in Cell 91: Brusselator Variable A in Cell 91 [Cell 91] => Brusselator Variable B in Cell 91 [Cell 91]
   rate = A_91 * b
1863. Brusselator Conversion of A to B in Cell 92: Brusselator Variable A in Cell 92 [Cell 92] => Brusselator Variable B in Cell 92 [Cell 92]
   rate = A_92 * b
1864. Brusselator Conversion of A to B in Cell 93: Brusselator Variable A in Cell 93 [Cell 93] => Brusselator Variable B in Cell 93 [Cell 93]
   rate = A_93 * b
1865. Brusselator Conversion of A to B in Cell 94: Brusselator Variable A in Cell 94 [Cell 94] => Brusselator Variable B in Cell 94 [Cell 94]
   rate = A_94 * b
1866. Brusselator Conversion of A to B in Cell 95: Brusselator Variable A in Cell 95 [Cell 95] => Brusselator Variable B in Cell 95 [Cell 95]
   rate = A_95 * b
1867. Brusselator Conversion of A to B in Cell 96: Brusselator Variable A in Cell 96 [Cell 96] => Brusselator Variable B in Cell 96 [Cell 96]
   rate = A_96 * b
1868. Brusselator Conversion of A to B in Cell 97: Brusselator Variable A in Cell 97 [Cell 97] => Brusselator Variable B in Cell 97 [Cell 97]
   rate = A_97 * b
1869. Brusselator Conversion of A to B in Cell 98: Brusselator Variable A in Cell 98 [Cell 98] => Brusselator Variable B in Cell 98 [Cell 98]
   rate = A_98 * b
1870. Brusselator Conversion of A to B in Cell 99: Brusselator Variable A in Cell 99 [Cell 99] => Brusselator Variable B in Cell 99 [Cell 99]
   rate = A_99 * b
1871. Brusselator Conversion of A to B in Cell 100: Brusselator Variable A in Cell 100 [Cell 100] => Brusselator Variable B in Cell 100 [Cell 100]
   rate = A_100 * b
1872. Brusselator Conversion of A to B in Cell 101: Brusselator Variable A in Cell 101 [Cell 101] => Brusselator Variable B in Cell 101 [Cell 101]
   rate = A_101 * b
1873. Brusselator Conversion of A to B in Cell 102: Brusselator Variable A in Cell 102 [Cell 102] => Brusselator Variable B in Cell 102 [Cell 102]
   rate = A_102 * b
1874. Brusselator Conversion of A to B in Cell 103: Brusselator Variable A in Cell 103 [Cell 103] => Brusselator Variable B in Cell 103 [Cell 103]
   rate = A_103 * b
1875. Brusselator Conversion of A to B in Cell 104: Brusselator Variable A in Cell 104 [Cell 104] => Brusselator Variable B in Cell 104 [Cell 104]
   rate = A_104 * b
1876. Brusselator Conversion of A to B in Cell 105: Brusselator Variable A in Cell 105 [Cell 105] => Brusselator Variable B in Cell 105 [Cell 105]
   rate = A_105 * b
1877. Brusselator Conversion of A to B in Cell 106: Brusselator Variable A in Cell 106 [Cell 106] => Brusselator Variable B in Cell 106 [Cell 106]
   rate = A_106 * b
1878. Brusselator Conversion of A to B in Cell 107: Brusselator Variable A in Cell 107 [Cell 107] => Brusselator Variable B in Cell 107 [Cell 107]
   rate = A_107 * b
1879. Brusselator Conversion of A to B in Cell 108: Brusselator Variable A in Cell 108 [Cell 108] => Brusselator Variable B in Cell 108 [Cell 108]
   rate = A_108 * b
1880. Brusselator Conversion of A to B in Cell 109: Brusselator Variable A in Cell 109 [Cell 109] => Brusselator Variable B in Cell 109 [Cell 109]
   rate = A_109 * b
1881. Brusselator Conversion of A to B in Cell 110: Brusselator Variable A in Cell 110 [Cell 110] => Brusselator Variable B in Cell 110 [Cell 110]
   rate = A_110 * b
1882. Brusselator Conversion of A to B in Cell 111: Brusselator Variable A in Cell 111 [Cell 111] => Brusselator Variable B in Cell 111 [Cell 111]
   rate = A_111 * b
1883. Brusselator Conversion of A to B in Cell 112: Brusselator Variable A in Cell 112 [Cell 112] => Brusselator Variable B in Cell 112 [Cell 112]
   rate = A_112 * b
1884. Brusselator Conversion of A to B in Cell 113: Brusselator Variable A in Cell 113 [Cell 113] => Brusselator Variable B in Cell 113 [Cell 113]
   rate = A_113 * b
1885. Brusselator Conversion of A to B in Cell 114: Brusselator Variable A in Cell 114 [Cell 114] => Brusselator Variable B in Cell 114 [Cell 114]
   rate = A_114 * b
1886. Brusselator Conversion of A to B in Cell 115: Brusselator Variable A in Cell 115 [Cell 115] => Brusselator Variable B in Cell 115 [Cell 115]
   rate = A_115 * b
1887. Brusselator Conversion of A to B in Cell 116: Brusselator Variable A in Cell 116 [Cell 116] => Brusselator Variable B in Cell 116 [Cell 116]
   rate = A_116 * b
1888. Brusselator Conversion of A to B in Cell 117: Brusselator Variable A in Cell 117 [Cell 117] => Brusselator Variable B in Cell 117 [Cell 117]
   rate = A_117 * b
1889. Brusselator Conversion of A to B in Cell 118: Brusselator Variable A in Cell 118 [Cell 118] => Brusselator Variable B in Cell 118 [Cell 118]
   rate = A_118 * b
1890. Brusselator Conversion of A to B in Cell 119: Brusselator Variable A in Cell 119 [Cell 119] => Brusselator Variable B in Cell 119 [Cell 119]
   rate = A_119 * b
1891. Brusselator Conversion of A to B in Cell 120: Brusselator Variable A in Cell 120 [Cell 120] => Brusselator Variable B in Cell 120 [Cell 120]
   rate = A_120 * b
1892. Brusselator Conversion of A to B in Cell 121: Brusselator Variable A in Cell 121 [Cell 121] => Brusselator Variable B in Cell 121 [Cell 121]
   rate = A_121 * b
1893. Brusselator Conversion of A to B in Cell 122: Brusselator Variable A in Cell 122 [Cell 122] => Brusselator Variable B in Cell 122 [Cell 122]
   rate = A_122 * b
1894. Brusselator Conversion of A to B in Cell 123: Brusselator Variable A in Cell 123 [Cell 123] => Brusselator Variable B in Cell 123 [Cell 123]
   rate = A_123 * b
1895. Brusselator Conversion of A to B in Cell 124: Brusselator Variable A in Cell 124 [Cell 124] => Brusselator Variable B in Cell 124 [Cell 124]
   rate = A_124 * b
1896. Brusselator Conversion of A to B in Cell 125: Brusselator Variable A in Cell 125 [Cell 125] => Brusselator Variable B in Cell 125 [Cell 125]
   rate = A_125 * b
1897. Brusselator Conversion of A to B in Cell 126: Brusselator Variable A in Cell 126 [Cell 126] => Brusselator Variable B in Cell 126 [Cell 126]
   rate = A_126 * b
1898. Brusselator Conversion of A to B in Cell 127: Brusselator Variable A in Cell 127 [Cell 127] => Brusselator Variable B in Cell 127 [Cell 127]
   rate = A_127 * b
1899. Brusselator Conversion of A to B in Cell 128: Brusselator Variable A in Cell 128 [Cell 128] => Brusselator Variable B in Cell 128 [Cell 128]
   rate = A_128 * b
1900. Brusselator Conversion of A to B in Cell 129: Brusselator Variable A in Cell 129 [Cell 129] => Brusselator Variable B in Cell 129 [Cell 129]
   rate = A_129 * b
1901. Brusselator Conversion of A to B in Cell 130: Brusselator Variable A in Cell 130 [Cell 130] => Brusselator Variable B in Cell 130 [Cell 130]
   rate = A_130 * b
1902. Brusselator Conversion of A to B in Cell 131: Brusselator Variable A in Cell 131 [Cell 131] => Brusselator Variable B in Cell 131 [Cell 131]
   rate = A_131 * b
1903. Brusselator Conversion of A to B in Cell 132: Brusselator Variable A in Cell 132 [Cell 132] => Brusselator Variable B in Cell 132 [Cell 132]
   rate = A_132 * b
1904. Brusselator Conversion of A to B in Cell 133: Brusselator Variable A in Cell 133 [Cell 133] => Brusselator Variable B in Cell 133 [Cell 133]
   rate = A_133 * b
1905. Brusselator Conversion of A to B in Cell 134: Brusselator Variable A in Cell 134 [Cell 134] => Brusselator Variable B in Cell 134 [Cell 134]
   rate = A_134 * b
1906. Brusselator Conversion of A to B in Cell 135: Brusselator Variable A in Cell 135 [Cell 135] => Brusselator Variable B in Cell 135 [Cell 135]
   rate = A_135 * b
1907. Brusselator Conversion of A to B in Cell 136: Brusselator Variable A in Cell 136 [Cell 136] => Brusselator Variable B in Cell 136 [Cell 136]
   rate = A_136 * b
1908. Brusselator Conversion of A to B in Cell 137: Brusselator Variable A in Cell 137 [Cell 137] => Brusselator Variable B in Cell 137 [Cell 137]
   rate = A_137 * b
1909. Brusselator Conversion of A to B in Cell 138: Brusselator Variable A in Cell 138 [Cell 138] => Brusselator Variable B in Cell 138 [Cell 138]
   rate = A_138 * b
1910. Brusselator Conversion of A to B in Cell 139: Brusselator Variable A in Cell 139 [Cell 139] => Brusselator Variable B in Cell 139 [Cell 139]
   rate = A_139 * b
1911. Brusselator Conversion of A to B in Cell 140: Brusselator Variable A in Cell 140 [Cell 140] => Brusselator Variable B in Cell 140 [Cell 140]
   rate = A_140 * b
1912. Brusselator Conversion of A to B in Cell 141: Brusselator Variable A in Cell 141 [Cell 141] => Brusselator Variable B in Cell 141 [Cell 141]
   rate = A_141 * b
1913. Brusselator Conversion of A to B in Cell 142: Brusselator Variable A in Cell 142 [Cell 142] => Brusselator Variable B in Cell 142 [Cell 142]
   rate = A_142 * b
1914. Brusselator Conversion of A to B in Cell 143: Brusselator Variable A in Cell 143 [Cell 143] => Brusselator Variable B in Cell 143 [Cell 143]
   rate = A_143 * b
1915. Brusselator Conversion of A to B in Cell 144: Brusselator Variable A in Cell 144 [Cell 144] => Brusselator Variable B in Cell 144 [Cell 144]
   rate = A_144 * b
1916. Brusselator Conversion of A to B in Cell 145: Brusselator Variable A in Cell 145 [Cell 145] => Brusselator Variable B in Cell 145 [Cell 145]
   rate = A_145 * b
1917. Brusselator Conversion of A to B in Cell 146: Brusselator Variable A in Cell 146 [Cell 146] => Brusselator Variable B in Cell 146 [Cell 146]
   rate = A_146 * b
1918. Brusselator Conversion of A to B in Cell 147: Brusselator Variable A in Cell 147 [Cell 147] => Brusselator Variable B in Cell 147 [Cell 147]
   rate = A_147 * b
1919. Brusselator Conversion of A to B in Cell 148: Brusselator Variable A in Cell 148 [Cell 148] => Brusselator Variable B in Cell 148 [Cell 148]
   rate = A_148 * b
1920. Brusselator Conversion of A to B in Cell 149: Brusselator Variable A in Cell 149 [Cell 149] => Brusselator Variable B in Cell 149 [Cell 149]
   rate = A_149 * b
1921. Brusselator Conversion of A to B in Cell 150: Brusselator Variable A in Cell 150 [Cell 150] => Brusselator Variable B in Cell 150 [Cell 150]
   rate = A_150 * b
1922. Brusselator Conversion of A to B in Cell 151: Brusselator Variable A in Cell 151 [Cell 151] => Brusselator Variable B in Cell 151 [Cell 151]
   rate = A_151 * b
1923. Brusselator Conversion of A to B in Cell 152: Brusselator Variable A in Cell 152 [Cell 152] => Brusselator Variable B in Cell 152 [Cell 152]
   rate = A_152 * b
1924. Brusselator Conversion of A to B in Cell 153: Brusselator Variable A in Cell 153 [Cell 153] => Brusselator Variable B in Cell 153 [Cell 153]
   rate = A_153 * b
1925. Brusselator Conversion of A to B in Cell 154: Brusselator Variable A in Cell 154 [Cell 154] => Brusselator Variable B in Cell 154 [Cell 154]
   rate = A_154 * b
1926. Brusselator Conversion of A to B in Cell 155: Brusselator Variable A in Cell 155 [Cell 155] => Brusselator Variable B in Cell 155 [Cell 155]
   rate = A_155 * b
1927. Brusselator Conversion of A to B in Cell 156: Brusselator Variable A in Cell 156 [Cell 156] => Brusselator Variable B in Cell 156 [Cell 156]
   rate = A_156 * b
1928. Brusselator Conversion of A to B in Cell 157: Brusselator Variable A in Cell 157 [Cell 157] => Brusselator Variable B in Cell 157 [Cell 157]
   rate = A_157 * b
1929. Brusselator Conversion of A to B in Cell 158: Brusselator Variable A in Cell 158 [Cell 158] => Brusselator Variable B in Cell 158 [Cell 158]
   rate = A_158 * b
1930. Brusselator Conversion of A to B in Cell 159: Brusselator Variable A in Cell 159 [Cell 159] => Brusselator Variable B in Cell 159 [Cell 159]
   rate = A_159 * b
1931. Brusselator Conversion of A to B in Cell 160: Brusselator Variable A in Cell 160 [Cell 160] => Brusselator Variable B in Cell 160 [Cell 160]
   rate = A_160 * b
1932. Brusselator Conversion of A to B in Cell 161: Brusselator Variable A in Cell 161 [Cell 161] => Brusselator Variable B in Cell 161 [Cell 161]
   rate = A_161 * b
1933. Brusselator Conversion of A to B in Cell 162: Brusselator Variable A in Cell 162 [Cell 162] => Brusselator Variable B in Cell 162 [Cell 162]
   rate = A_162 * b
1934. Brusselator Conversion of A to B in Cell 163: Brusselator Variable A in Cell 163 [Cell 163] => Brusselator Variable B in Cell 163 [Cell 163]
   rate = A_163 * b
1935. Brusselator Conversion of A to B in Cell 164: Brusselator Variable A in Cell 164 [Cell 164] => Brusselator Variable B in Cell 164 [Cell 164]
   rate = A_164 * b
1936. Brusselator Conversion of A to B in Cell 165: Brusselator Variable A in Cell 165 [Cell 165] => Brusselator Variable B in Cell 165 [Cell 165]
   rate = A_165 * b
1937. Brusselator Conversion of A to B in Cell 166: Brusselator Variable A in Cell 166 [Cell 166] => Brusselator Variable B in Cell 166 [Cell 166]
   rate = A_166 * b
1938. Brusselator Conversion of A to B in Cell 167: Brusselator Variable A in Cell 167 [Cell 167] => Brusselator Variable B in Cell 167 [Cell 167]
   rate = A_167 * b
1939. Brusselator Conversion of A to B in Cell 168: Brusselator Variable A in Cell 168 [Cell 168] => Brusselator Variable B in Cell 168 [Cell 168]
   rate = A_168 * b
1940. Brusselator Conversion of A to B in Cell 169: Brusselator Variable A in Cell 169 [Cell 169] => Brusselator Variable B in Cell 169 [Cell 169]
   rate = A_169 * b
1941. Brusselator Conversion of A to B in Cell 170: Brusselator Variable A in Cell 170 [Cell 170] => Brusselator Variable B in Cell 170 [Cell 170]
   rate = A_170 * b
1942. Brusselator Conversion of A to B in Cell 171: Brusselator Variable A in Cell 171 [Cell 171] => Brusselator Variable B in Cell 171 [Cell 171]
   rate = A_171 * b
1943. Brusselator Conversion of A to B in Cell 172: Brusselator Variable A in Cell 172 [Cell 172] => Brusselator Variable B in Cell 172 [Cell 172]
   rate = A_172 * b
1944. Brusselator Conversion of A to B in Cell 173: Brusselator Variable A in Cell 173 [Cell 173] => Brusselator Variable B in Cell 173 [Cell 173]
   rate = A_173 * b
1945. Brusselator Conversion of A to B in Cell 174: Brusselator Variable A in Cell 174 [Cell 174] => Brusselator Variable B in Cell 174 [Cell 174]
   rate = A_174 * b
1946. Brusselator Conversion of A to B in Cell 175: Brusselator Variable A in Cell 175 [Cell 175] => Brusselator Variable B in Cell 175 [Cell 175]
   rate = A_175 * b
1947. Brusselator Conversion of A to B in Cell 176: Brusselator Variable A in Cell 176 [Cell 176] => Brusselator Variable B in Cell 176 [Cell 176]
   rate = A_176 * b
1948. Brusselator Conversion of A to B in Cell 177: Brusselator Variable A in Cell 177 [Cell 177] => Brusselator Variable B in Cell 177 [Cell 177]
   rate = A_177 * b
1949. Brusselator Conversion of A to B in Cell 178: Brusselator Variable A in Cell 178 [Cell 178] => Brusselator Variable B in Cell 178 [Cell 178]
   rate = A_178 * b
1950. Brusselator Conversion of A to B in Cell 179: Brusselator Variable A in Cell 179 [Cell 179] => Brusselator Variable B in Cell 179 [Cell 179]
   rate = A_179 * b
1951. Brusselator Conversion of A to B in Cell 180: Brusselator Variable A in Cell 180 [Cell 180] => Brusselator Variable B in Cell 180 [Cell 180]
   rate = A_180 * b
1952. Brusselator Conversion of A to B in Cell 181: Brusselator Variable A in Cell 181 [Cell 181] => Brusselator Variable B in Cell 181 [Cell 181]
   rate = A_181 * b
1953. Brusselator Conversion of A to B in Cell 182: Brusselator Variable A in Cell 182 [Cell 182] => Brusselator Variable B in Cell 182 [Cell 182]
   rate = A_182 * b
1954. Brusselator Conversion of A to B in Cell 183: Brusselator Variable A in Cell 183 [Cell 183] => Brusselator Variable B in Cell 183 [Cell 183]
   rate = A_183 * b
1955. Brusselator Conversion of A to B in Cell 184: Brusselator Variable A in Cell 184 [Cell 184] => Brusselator Variable B in Cell 184 [Cell 184]
   rate = A_184 * b
1956. Brusselator Conversion of A to B in Cell 185: Brusselator Variable A in Cell 185 [Cell 185] => Brusselator Variable B in Cell 185 [Cell 185]
   rate = A_185 * b
1957. Brusselator Conversion of A to B in Cell 186: Brusselator Variable A in Cell 186 [Cell 186] => Brusselator Variable B in Cell 186 [Cell 186]
   rate = A_186 * b
1958. Brusselator Conversion of A to B in Cell 187: Brusselator Variable A in Cell 187 [Cell 187] => Brusselator Variable B in Cell 187 [Cell 187]
   rate = A_187 * b
1959. Brusselator Conversion of A to B in Cell 188: Brusselator Variable A in Cell 188 [Cell 188] => Brusselator Variable B in Cell 188 [Cell 188]
   rate = A_188 * b
1960. Brusselator Conversion of A to B in Cell 189: Brusselator Variable A in Cell 189 [Cell 189] => Brusselator Variable B in Cell 189 [Cell 189]
   rate = A_189 * b
1961. Brusselator Conversion of A to B in Cell 190: Brusselator Variable A in Cell 190 [Cell 190] => Brusselator Variable B in Cell 190 [Cell 190]
   rate = A_190 * b
1962. Brusselator Conversion of A to B in Cell 191: Brusselator Variable A in Cell 191 [Cell 191] => Brusselator Variable B in Cell 191 [Cell 191]
   rate = A_191 * b
1963. Brusselator Conversion of A to B in Cell 192: Brusselator Variable A in Cell 192 [Cell 192] => Brusselator Variable B in Cell 192 [Cell 192]
   rate = A_192 * b
1964. Brusselator Conversion of A to B in Cell 193: Brusselator Variable A in Cell 193 [Cell 193] => Brusselator Variable B in Cell 193 [Cell 193]
   rate = A_193 * b
1965. Brusselator Conversion of A to B in Cell 194: Brusselator Variable A in Cell 194 [Cell 194] => Brusselator Variable B in Cell 194 [Cell 194]
   rate = A_194 * b
1966. Brusselator Conversion of A to B in Cell 195: Brusselator Variable A in Cell 195 [Cell 195] => Brusselator Variable B in Cell 195 [Cell 195]
   rate = A_195 * b
1967. Brusselator Conversion of A to B in Cell 196: Brusselator Variable A in Cell 196 [Cell 196] => Brusselator Variable B in Cell 196 [Cell 196]
   rate = A_196 * b
1968. Brusselator Conversion of A to B in Cell 197: Brusselator Variable A in Cell 197 [Cell 197] => Brusselator Variable B in Cell 197 [Cell 197]
   rate = A_197 * b
1969. Brusselator Conversion of A to B in Cell 198: Brusselator Variable A in Cell 198 [Cell 198] => Brusselator Variable B in Cell 198 [Cell 198]
   rate = A_198 * b
1970. Brusselator Conversion of A to B in Cell 199: Brusselator Variable A in Cell 199 [Cell 199] => Brusselator Variable B in Cell 199 [Cell 199]
   rate = A_199 * b
1971. Brusselator Conversion of A to B in Cell 200: Brusselator Variable A in Cell 200 [Cell 200] => Brusselator Variable B in Cell 200 [Cell 200]
   rate = A_200 * b
1972. Brusselator Conversion of A to B in Cell 201: Brusselator Variable A in Cell 201 [Cell 201] => Brusselator Variable B in Cell 201 [Cell 201]
   rate = A_201 * b
1973. Brusselator Conversion of A to B in Cell 202: Brusselator Variable A in Cell 202 [Cell 202] => Brusselator Variable B in Cell 202 [Cell 202]
   rate = A_202 * b
1974. Brusselator Conversion of A to B in Cell 203: Brusselator Variable A in Cell 203 [Cell 203] => Brusselator Variable B in Cell 203 [Cell 203]
   rate = A_203 * b
1975. Brusselator Conversion of A to B in Cell 204: Brusselator Variable A in Cell 204 [Cell 204] => Brusselator Variable B in Cell 204 [Cell 204]
   rate = A_204 * b
1976. Brusselator Conversion of A to B in Cell 205: Brusselator Variable A in Cell 205 [Cell 205] => Brusselator Variable B in Cell 205 [Cell 205]
   rate = A_205 * b
1977. Brusselator Conversion of A to B in Cell 206: Brusselator Variable A in Cell 206 [Cell 206] => Brusselator Variable B in Cell 206 [Cell 206]
   rate = A_206 * b
1978. Brusselator Conversion of A to B in Cell 207: Brusselator Variable A in Cell 207 [Cell 207] => Brusselator Variable B in Cell 207 [Cell 207]
   rate = A_207 * b
1979. Brusselator Conversion of A to B in Cell 208: Brusselator Variable A in Cell 208 [Cell 208] => Brusselator Variable B in Cell 208 [Cell 208]
   rate = A_208 * b
1980. Brusselator Conversion of A to B in Cell 209: Brusselator Variable A in Cell 209 [Cell 209] => Brusselator Variable B in Cell 209 [Cell 209]
   rate = A_209 * b
1981. Brusselator Conversion of A to B in Cell 210: Brusselator Variable A in Cell 210 [Cell 210] => Brusselator Variable B in Cell 210 [Cell 210]
   rate = A_210 * b
1982. Brusselator Conversion of A to B in Cell 211: Brusselator Variable A in Cell 211 [Cell 211] => Brusselator Variable B in Cell 211 [Cell 211]
   rate = A_211 * b
1983. Brusselator Conversion of A to B in Cell 212: Brusselator Variable A in Cell 212 [Cell 212] => Brusselator Variable B in Cell 212 [Cell 212]
   rate = A_212 * b
1984. Brusselator Conversion of A to B in Cell 213: Brusselator Variable A in Cell 213 [Cell 213] => Brusselator Variable B in Cell 213 [Cell 213]
   rate = A_213 * b
1985. Brusselator Conversion of A to B in Cell 214: Brusselator Variable A in Cell 214 [Cell 214] => Brusselator Variable B in Cell 214 [Cell 214]
   rate = A_214 * b
1986. Brusselator Conversion of A to B in Cell 215: Brusselator Variable A in Cell 215 [Cell 215] => Brusselator Variable B in Cell 215 [Cell 215]
   rate = A_215 * b
1987. Brusselator Conversion of A to B in Cell 216: Brusselator Variable A in Cell 216 [Cell 216] => Brusselator Variable B in Cell 216 [Cell 216]
   rate = A_216 * b
1988. Brusselator Conversion of A to B in Cell 217: Brusselator Variable A in Cell 217 [Cell 217] => Brusselator Variable B in Cell 217 [Cell 217]
   rate = A_217 * b
1989. Brusselator Conversion of A to B in Cell 218: Brusselator Variable A in Cell 218 [Cell 218] => Brusselator Variable B in Cell 218 [Cell 218]
   rate = A_218 * b
1990. Brusselator Conversion of A to B in Cell 219: Brusselator Variable A in Cell 219 [Cell 219] => Brusselator Variable B in Cell 219 [Cell 219]
   rate = A_219 * b
1991. Brusselator Conversion of A to B in Cell 220: Brusselator Variable A in Cell 220 [Cell 220] => Brusselator Variable B in Cell 220 [Cell 220]
   rate = A_220 * b
1992. Brusselator Conversion of A to B in Cell 221: Brusselator Variable A in Cell 221 [Cell 221] => Brusselator Variable B in Cell 221 [Cell 221]
   rate = A_221 * b
1993. Brusselator Conversion of A to B in Cell 222: Brusselator Variable A in Cell 222 [Cell 222] => Brusselator Variable B in Cell 222 [Cell 222]
   rate = A_222 * b
1994. Brusselator Conversion of A to B in Cell 223: Brusselator Variable A in Cell 223 [Cell 223] => Brusselator Variable B in Cell 223 [Cell 223]
   rate = A_223 * b
1995. Brusselator Conversion of A to B in Cell 224: Brusselator Variable A in Cell 224 [Cell 224] => Brusselator Variable B in Cell 224 [Cell 224]
   rate = A_224 * b
1996. Brusselator Conversion of A to B in Cell 225: Brusselator Variable A in Cell 225 [Cell 225] => Brusselator Variable B in Cell 225 [Cell 225]
   rate = A_225 * b
1997. Brusselator Conversion of A to B in Cell 226: Brusselator Variable A in Cell 226 [Cell 226] => Brusselator Variable B in Cell 226 [Cell 226]
   rate = A_226 * b
1998. Brusselator Conversion of A to B in Cell 227: Brusselator Variable A in Cell 227 [Cell 227] => Brusselator Variable B in Cell 227 [Cell 227]
   rate = A_227 * b
1999. Brusselator Conversion of A to B in Cell 228: Brusselator Variable A in Cell 228 [Cell 228] => Brusselator Variable B in Cell 228 [Cell 228]
   rate = A_228 * b
2000. Brusselator Conversion of A to B in Cell 229: Brusselator Variable A in Cell 229 [Cell 229] => Brusselator Variable B in Cell 229 [Cell 229]
   rate = A_229 * b
2001. Brusselator Conversion of A to B in Cell 230: Brusselator Variable A in Cell 230 [Cell 230] => Brusselator Variable B in Cell 230 [Cell 230]
   rate = A_230 * b
2002. Brusselator Conversion of A to B in Cell 231: Brusselator Variable A in Cell 231 [Cell 231] => Brusselator Variable B in Cell 231 [Cell 231]
   rate = A_231 * b
2003. Brusselator Conversion of A to B in Cell 232: Brusselator Variable A in Cell 232 [Cell 232] => Brusselator Variable B in Cell 232 [Cell 232]
   rate = A_232 * b
2004. Brusselator Conversion of A to B in Cell 233: Brusselator Variable A in Cell 233 [Cell 233] => Brusselator Variable B in Cell 233 [Cell 233]
   rate = A_233 * b
2005. Brusselator Conversion of A to B in Cell 234: Brusselator Variable A in Cell 234 [Cell 234] => Brusselator Variable B in Cell 234 [Cell 234]
   rate = A_234 * b
2006. Brusselator Conversion of A to B in Cell 235: Brusselator Variable A in Cell 235 [Cell 235] => Brusselator Variable B in Cell 235 [Cell 235]
   rate = A_235 * b
2007. Brusselator Conversion of A to B in Cell 236: Brusselator Variable A in Cell 236 [Cell 236] => Brusselator Variable B in Cell 236 [Cell 236]
   rate = A_236 * b